Tpra1 (MGI:MGI:1345190)
Organism: Mus musculus
Type: Gene Ontology causal activity model

Annotated activities:
- Tpra1 acts causally upstream of or within negative regulation of mitotic cell cycle phase transition [PMID 18459117]
- Tpra1 acts causally upstream of or within embryonic cleavage [PMID 18459117]
Other statements:
- Tpra1 (located in plasma membrane) [PMID 18459117]